Organism: Saccharomyces cerevisiae S288C
Source: YMDB

Proteins
Aspartate-semialdehyde dehydrogenase (HOM2, YDR158W, P13663); Homoserine O-acetyltransferase (MET2, YNL277W, P08465); Protein MET17 (MET17, YLR303W, P06106); Cystathionine gamma-lyase (CYS3, YAL012W, P31373); Cystathionine beta-lyase (STR3, YGL184C, P53101); Putative cystathionine beta-lyase (IRC7, YFR055W, P43623); Aspartokinase (HOM3, YER052C, P10869); Cystathionine beta-synthase (CYS4, YGR155W, P32582); Homoserine dehydrogenase (HOM6, YJR139C, P31116)

Metabolites
Glyoxylic acid; L-aspartic 4-semialdehyde; Coenzyme A; L-Cysteine; Acetic acid; 2-Ketobutyric acid; L-Homoserine; Adenosine triphosphate; L-Serine; 4-Phospho-L-aspartic acid; Pyruvic acid; L-Cystathionine; Acetyl-CoA; Homocysteine; Ammonium; NADPH; NADP; L-Homocysteine; Hydrogen sulfide; hydron; water; L-Aspartic acid; phosphate; ADP; Acetylhomoserine; 2-aminoprop-2-enoate; 2-iminopropanoate

Reactions of these enzymes among the pathway's metabolites
1. Adenosine triphosphate + L-Aspartic acid => ADP + 4-Phospho-L-aspartic acid; enzyme: Aspartokinase (HOM3)
2. 4-Phospho-L-aspartic acid + hydron + NADPH => phosphate + NADP + L-aspartic 4-semialdehyde; enzyme: Aspartate-semialdehyde dehydrogenase (HOM2)
3. L-aspartic 4-semialdehyde + hydron + NADPH => NADP + L-Homoserine; enzyme: Aspartokinase (HOM3), Homoserine dehydrogenase (HOM6)
4. L-Homoserine + Acetyl-CoA => Coenzyme A + Acetylhomoserine; enzyme: Homoserine O-acetyltransferase (MET2)
5. Acetylhomoserine + Hydrogen sulfide => Acetic acid + Hydrogen Ion + Homocysteine; enzyme: Protein MET17 (MET17)
6. Homocysteine + L-Serine => water + L-Cystathionine; enzyme: Cystathionine beta-synthase (CYS4)
7. water + L-Cystathionine => Ammonium + L-Cysteine + 2-Ketobutyric acid; enzyme: Cystathionine gamma-lyase (CYS3)
8. L-Cysteine => Hydrogen sulfide + hydron + 2-aminoprop-2-enoate; enzyme: Cystathionine gamma-lyase (CYS3)
9. L-Cystathionine + water => L-Homocysteine + Pyruvic acid + Ammonium; enzyme: Cystathionine beta-lyase (STR3), Putative cystathionine beta-lyase (IRC7)
10. Homocysteine + Pyruvic acid + Ammonium => water + L-Cystathionine; enzyme: Cystathionine beta-lyase (STR3), Putative cystathionine beta-lyase (IRC7)
11. L-Homocysteine + L-Serine => L-Cystathionine + water; enzyme: Cystathionine beta-synthase (CYS4)

Pathway: Cysteine Metabolism (PW002383)